Automatic matches of the figure's words to Homo sapiens gene names (unchecked): ANGPTL4, CD36, APOE, LIPA, STAT3, JAK2, FABP4, CDC25A, MYC, PLA2G7, ACLY, FASN

Caption: Reprogramming of lipid metabolism in OS and its TIME. Elevated expression of CD36 and FABP4 in OS cells promotes lipid uptake and synthesis, driving tumor progression. In OS, LncCCAT1 induces PKM2 nuclear translocation by recruiting Cdc25A, thereby upregulating the transcription of lipogenesis-related genes, including ACC1, ACLY, FASN, and SCD1, and promoting lipogenesis. The MYC-inhibiting circular RNA circREOS is downregulated in OS, leading to increased FASN expression and lipid accumulation. Lipid accumulation promotes the malignant progression of OS. Fatty acid oxidation (FAO) activity is also elevated in M2-type TAMs, which induces an immunosuppressive phenotype in TAMs. Elevated OxLDL in the TIME stimulates CD36+ CAFs to secrete ANGPTL4, which suppresses CD8+ T cell activity via the integrin α5β1-JAK2/STAT3 signaling pathway
Paper: Metabolic–immune crosstalk in osteosarcoma: mechanisms and therapeutic opportunities. Xihan Wan, et al. Front Immunol. 2026 May 29;17(NA). PMC13260000, F2
Pathway figure: Reprogramming of lipid metabolism in OS and its TIME
